Ethinyl Estradiol
Clarias gariepinus, Comparative Toxicogenomics Database, MeSH D004997

Interactions in context:
- [Benzo(a)pyrene co-treated with Ethinyl Estradiol] results in increased activity of CYP1A1 protein (PMID 17077996)
- Ethinyl Estradiol inhibits the reaction [Benzo(a)pyrene results in increased activity of CYP1A1 protein] (PMID 17077996)
